MNXR156310: 1 Acyl sn glycerol octadecanoate exchange

Reaction: 1 Acyl sn glycerol octadecanoate (MNXM1091642) [side 1] = 1 Acyl sn glycerol octadecanoate (MNXM1091642) [side 2]
Mass and charge balanced. Transport between compartments.

The same reaction in each source database:
- BiGG EX_1ag180_e (1 Acyl sn glycerol octadecanoate exchange): 1 Acyl sn glycerol  octadecanoate [model boundary] = 1 Acyl sn glycerol  octadecanoate [extracellular]
